# SFTPB
Type: protein
Organism: Homo sapiens
Identifier: P07988
Protein name: Pulmonary surfactant-associated protein B

Curated causal relations that act on it:
FOXA1 (Hepatocyte nuclear factor 3-alpha) increases the expression of SFTPB by transcriptional regulation (indirect).
  Evidence (PMID 18003659; Homo sapiens, lung epithelial cell): TGF-beta represses transcription of pulmonary surfactant protein-B gene in lung epithelial cells. Repression is mediated by SMAD3 through interactions with NKX2.1 and FOXA1, two key transcription factors that are positive regulators of SpB transcription.
  Evidence (PMID 12161428; Homo sapiens): A homeodomain and a forkhead transcription factor, NKX2.1 and HNF-3, respectively, are known activators of Sp-B transcription

NKX2-1 (Homeobox protein Nkx-2.1) increases the expression of SFTPB by transcriptional regulation (indirect).
  Evidence (PMID 18003659; Homo sapiens, lung epithelial cell): TGF-beta represses transcription of pulmonary surfactant protein-B gene in lung epithelial cells. Repression is mediated by SMAD3 through interactions with NKX2.1 and FOXA1, two key transcription factors that are positive regulators of SpB transcription.

TGFB1 (Transforming growth factor beta-1 proprotein) represses the expression of SFTPB by transcriptional regulation (indirect).
  Evidence (PMID 18003659; Homo sapiens, lung epithelial cell): TGF-beta represses transcription of pulmonary surfactant protein-B gene in lung epithelial cells.